Caption: Causes and consequences of mTOR activation in the brain. Vascular disease, diabetes, elevated plasma homocysteine levels, trauma and ageing (all risk factor for AD) can elicit the various extracellular signals that can activate mTORC1. Normally, the activation of downstream signals would ensure cell survival and damage repair. However, the dysfunction of the downstream effector pathways, du to genetic variation, will lead to aberrant responses to mTOR activation in the brain, leading to AD-type pathology, neuronal death and glial activation. Abbreviations: Homocysteine (Hcy); Receptor Tyrosine Kinase (RTK); Insulin receptor (INSR); Protein Kinase C (PKC); Extracellular Signal Regulated Kinase (ERK); (Ras); Protein kinase B (AKT); Neurofibrillary tangle (NFT; Amyloid Precursor Protein (APP).
Paper: Dysfunction of the mTOR pathway is a risk factor for Alzheimer’s disease. Sharon C Yates, et al. Acta Neuropathol Commun. 2013;1:3-3. PMC3776211, F12
Pathway figure: Causes and consequences of mTOR activation in the brain
